HTRA1 can affect BrM morphology through cleavage of ECM (Fibronection)
Progress in the Study of the Role and Mechanism of HTRA1 in Diseases Related to Vascular Abnormalities. Shina Song, et al. Int J Gen Med. 2024;17(NA). PMC11034561, F2

HTRA1 can affect BrM morphology through cleavage of ECM (Fibronection). HTRA1 affects angiogenesis through ECM (TSP1, EFEMP1) and TGF-β signaling pathways (TGF-β, TGF-βRII, GDF6)-related proteins and receptors in AMD

Candidate Homo sapiens genes, from OCR of the figure and alias matching: HTRA1, VTN, EFEMP1, CD47, TGFB1, SMAD2, SMAD3, GDF6
